Palmarin
KEGG compound C09151

Properties
  Formula: C20H22O7
  Exact mass: 374.1366
  Mol weight: 374.3845

Classification
  Phytochemical compounds > Terpenoids > Diterpenoids (C20) > Clerodanes

Cross-references
  CAS: 17226-41-4
  PubChem: 11343
  ChEBI: 7894
  KNApSAcK: C00003463
  3DMET: B02722
  NIKKAJI: J148.721C
